Pathway figure: Functional interactions network analysis of ct-miR-148a-3p,ct-miR-140-5p, and ct-miR-374-a-5p
Paper: Early Modulation of Circulating MicroRNAs Levels in HER2-Positive Breast Cancer Patients Treated with Trastuzumab-Based Neoadjuvant Therapy. Serena Di Cosimo, et al. Int J Mol Sci. 2020 Feb;21(4):1386. PMC7073028, F3

Caption: Functional interactions network analysis of ct-miR-148a-3p,ct-miR-140-5p, and ct-miR-374-a-5p. Specific (represented in blue) and common targeted signaling pathways (represented in yellow) of ct-microRNAs associated with pCR (i.e., miR 374a-5p, miR-148-3p and miR-140-5p, represented in red) obtained from GO and KEGG database analyses. The number of ct-miR-148a-3p,ct-miR-140-5p, and ct-miR-374-a-5p target genes related to ECM pathway are represented above the edges.
